Curated chemical-gene interactions, Comparative Toxicogenomics Database
Organism: Mus musculus

The compound results in increased activity of protein:
- Ache (PMID 29614332)

Compound: Prochlorperazine (MeSH D011346)
